Pathway figure: Defective Treg cell suppressive mechanisms in IPEX and IPEX-like disorders
Paper: T Regulatory Cell Biology in Health and Disease. Fayhan J. Alroqi, et al. Curr Allergy Asthma Rep. ;16(4):27-27. PMC5218767, F1
Automatic matches of the figure's words to Homo sapiens gene names (unchecked): LRBA, CD28, APC, FOXP3, CTLA4, CD80, CD86

Caption: Defective Treg cell suppressive mechanisms in IPEX and IPEX-like disorders. Shown are key pathways for maintaining Treg cell homeostasis and function highlights human monogenic defects that lead to severe immune dysregulation due to altered Treg cell function. The engagement between IL-2 and IL-2R and the initiation of signal transduction through Stat5b phosphorylation are important for FOXP3 expression. While FOXP3 deficiency leads to IPEX, loss of function mutations in IL2Rα or STAT5b manifest with IPEX like phenotype. LRBA-CTLA4 pathway is indispensible for Treg cell suppressive activity. LRBA controls CTLA4 expression and the later provides a negative feedback both directly by competing CD28 for binding to CD80/CD86 ligands and indirectly by down-regulating the co-stimulatory molecules on APCs. Both LRBA and CTLA4 deficiency cause IPEX-like disorder.
